A drug

Properties:
* Formula: C17H19N3
* Exact mass: 265.1579
* Mol weight: 265.35

Efficacy:
* Antidepressant, Serotonin receptor antagonist

Diseases:
* Major depressive disorder

Targets:
* HTR2
* HTR3
* ADRA2

Pathways of the targets:
* Neuroactive ligand-receptor interaction (hsa04080)
* Serotonergic synapse (hsa04726)

Metabolism:
* Enzyme: CYP1A2, CYP2D6, CYP3A4

Class:
* Cardiovascular agent
* DG01466  Adrenergic receptor antagonist
* DG01465  alpha-Adrenergic receptor antagonist
* DG01460  alpha2-Adrenergic receptor antagonist
* Neuropsychiatric agent
* DG01729  Tetracyclic antidepressant
* DG03077  Noradrenergic and specific serotonergic antidepressant (NaSSA)
* Gastrointestinal agent
* DG01489  5-HT3-receptor antagonist
* Metabolizing enzyme substrate
* DG01892  CYP1A2 substrate
* DG01644  CYP2D6 substrate
* DG01633  CYP3A/CYP3A4 substrate
* DG02913  CYP3A4 substrate

This drug is Mirtazapine (JAN/USP/INN).
KEGG drug D00563
Also called: Remeron (TN); Reflex (TN)

Products:
* MIRTAZAPINE (A-S Medication Solutions), MIRTAZAPINE (A-S Medication Solutions), MIRTAZAPINE (A-S Medication Solutions), MIRTAZAPINE (ANI Pharmaceuticals), MIRTAZAPINE (ATLANTIC BIOLOGICALS CORP.), MIRTAZAPINE (Advanced Rx Pharmacy of Tennessee), MIRTAZAPINE (American Health Packaging), MIRTAZAPINE (American Health Packaging), MIRTAZAPINE (Aphena Pharma Solutions - Tennessee), MIRTAZAPINE (Aphena Pharma Solutions - Tennessee), MIRTAZAPINE (Aphena Pharma Solutions - Tennessee), MIRTAZAPINE (Aphena Pharma Solutions - Tennessee), MIRTAZAPINE (Aphena Pharma Solutions - Tennessee), MIRTAZAPINE (Aphena Pharma Solutions - Tennessee), MIRTAZAPINE (Aphena Pharma Solutions - Tennessee), MIRTAZAPINE (Aphena Pharma Solutions - Tennessee), MIRTAZAPINE (Aphena Pharma Solutions - Tennessee), MIRTAZAPINE (Apotex Corp.), MIRTAZAPINE (Aurobindo Pharma Limited), MIRTAZAPINE (Aurobindo Pharma Limited), MIRTAZAPINE (Aurolife Pharma LLC), MIRTAZAPINE (AvKARE), MIRTAZAPINE (AvKARE), MIRTAZAPINE (Bryant Ranch Prepack), MIRTAZAPINE (Bryant Ranch Prepack), MIRTAZAPINE (Bryant Ranch Prepack), MIRTAZAPINE (Bryant Ranch Prepack), MIRTAZAPINE (Bryant Ranch Prepack), MIRTAZAPINE (Bryant Ranch Prepack), MIRTAZAPINE (Bryant Ranch Prepack), MIRTAZAPINE (Bryant Ranch Prepack), MIRTAZAPINE (Bryant Ranch Prepack), MIRTAZAPINE (Bryant Ranch Prepack), MIRTAZAPINE (Bryant Ranch Prepack), MIRTAZAPINE (Bryant Ranch Prepack), MIRTAZAPINE (Bryant Ranch Prepack), MIRTAZAPINE (Bryant Ranch Prepack), MIRTAZAPINE (Bryant Ranch Prepack), MIRTAZAPINE (Bryant Ranch Prepack), MIRTAZAPINE (Bryant Ranch Prepack), MIRTAZAPINE (Bryant Ranch Prepack), MIRTAZAPINE (Bryant Ranch Prepack), MIRTAZAPINE (Camber Pharmaceuticals), MIRTAZAPINE (Cardinal Health 107), MIRTAZAPINE (Cardinal Health 107), MIRTAZAPINE (Cardinal Health 107), MIRTAZAPINE (Coupler LLC), MIRTAZAPINE (Coupler LLC), MIRTAZAPINE (Coupler LLC), MIRTAZAPINE (Coupler LLC), MIRTAZAPINE (Coupler LLC), MIRTAZAPINE (Direct_Rx), MIRTAZAPINE (Direct_Rx), MIRTAZAPINE (Golden State Medical Supply), MIRTAZAPINE (Major Pharmaceuticals), MIRTAZAPINE (McKesson Corporation dba SKY Packaging), MIRTAZAPINE (Mylan Institutional), MIRTAZAPINE (Mylan Pharmaceuticals), MIRTAZAPINE (NCS HealthCare of KY), MIRTAZAPINE (NCS HealthCare of KY), MIRTAZAPINE (NorthStar Rx LLC), MIRTAZAPINE (NuCare Pharmaceuticals), MIRTAZAPINE (Prasco Laboratories), MIRTAZAPINE (Preferred Pharmaceuticals), MIRTAZAPINE (Preferred Pharmaceuticals), MIRTAZAPINE (Preferred Pharmaceuticals), MIRTAZAPINE (Proficient Rx LP), MIRTAZAPINE (Proficient Rx LP), MIRTAZAPINE (Proficient Rx LP), MIRTAZAPINE (Proficient Rx LP), MIRTAZAPINE (REMEDYREPACK), MIRTAZAPINE (REMEDYREPACK), MIRTAZAPINE (REMEDYREPACK), MIRTAZAPINE (REMEDYREPACK), MIRTAZAPINE (REMEDYREPACK), MIRTAZAPINE (REMEDYREPACK), MIRTAZAPINE (REMEDYREPACK), MIRTAZAPINE (REMEDYREPACK), MIRTAZAPINE (REMEDYREPACK), MIRTAZAPINE (Rising Pharma Holdings), MIRTAZAPINE (Rising Pharma Holdings), MIRTAZAPINE (SQUARE PHARMACEUTICALS LIMITED), MIRTAZAPINE (Safecor Health LLC), MIRTAZAPINE (Sun Pharmaceutical Industries), MIRTAZAPINE (Viona Pharmaceuticals)

Classification:
* Anatomical Therapeutic Chemical (ATC) classification > N NERVOUS SYSTEM > N06 PSYCHOANALEPTICS > N06A ANTIDEPRESSANTS > N06AX Other antidepressants > N06AX11 Mirtazapine
* USP drug classification > Antidepressants > Antidepressants, Other > Mirtazapine
* Therapeutic category of drugs in Japan > 1  Agents affecting nervous system and sensory organs > 11  Agents affecting central nervous system > 117  Psychotropics > 1179  Others
* Drug groups > Cardiovascular agent > DG01466  Adrenergic receptor antagonist > DG01465  alpha-Adrenergic receptor antagonist > DG01460  alpha2-Adrenergic receptor antagonist > DG02838  Mirtazapine
* Drug groups > Neuropsychiatric agent > DG01729  Tetracyclic antidepressant > DG02838  Mirtazapine
* Drug groups > Neuropsychiatric agent > DG03077  Noradrenergic and specific serotonergic antidepressant (NaSSA) > DG02838  Mirtazapine
* Drug groups > Gastrointestinal agent > DG01489  5-HT3-receptor antagonist > DG02838  Mirtazapine
* Drug groups > Metabolizing enzyme substrate > DG01892  CYP1A2 substrate > DG02838  Mirtazapine
* Drug groups > Metabolizing enzyme substrate > DG01644  CYP2D6 substrate > DG02838  Mirtazapine
* Drug groups > Metabolizing enzyme substrate > DG01633  CYP3A/CYP3A4 substrate > DG02913  CYP3A4 substrate > DG02838  Mirtazapine
* Target-based classification of drugs > G Protein-coupled receptors > Rhodopsin family > Adrenaline > ADRA2
* Target-based classification of drugs > G Protein-coupled receptors > Rhodopsin family > Serotonin > HTR2
* Target-based classification of drugs > Ion channels > Ligand-gated ion channels > Serotonin > HTR3
* New drug approvals in Japan [br08318.html] > Drugs with new active ingredients
* Drug metabolizing enzymes and transporters [br08309.html] > Drug metabolizing enzymes

Comment:
* NaSSA: Noradrenergic and specific serotonergic antidepressant
* Same as: C07570
* Therapeutic category: 1179
* ATC code: N06AX11
* Chemical structure group: DG02838
* Product (DG02838): D00563<JP/US>

Cross-references:
* CAS: 85650-52-8
* PubChem: 7847629
* ChEBI: 6950
* LigandBox: D00563
* J-GLOBAL: J327.434I
